# Extracellular cysteine protease (gene ECPA, UniProt P0C0P9, HMDBP13395); also called Staphopain

Organism: Staphylococcus epidermidis
EC: 3.4.22.-
Specific function: Cysteine protease able to cleave elastin, insulin, myoglobin, fibronectin, fibrinogen, HMW-kininogen, alpha-1-protease inhibitor and alpha-1-antitrypsin. Along with other extracellular proteases may contribute to the colonization and infection of human tissues.
Domains: Peptidase_C47 (PF05543)

## Associated metabolites
Elastin

## Gene Ontology
Biological process: pathogenesis
Cellular component: cell wall; extracellular region
Molecular function: cysteine-type peptidase activity

## References
PMID 11767947, PMID 15255185